Pathway figure: ENPP1 in Blood and Bone: Skeletal and Soft Tissue Diseases Induced by ENPP1 Deficiency
Paper: ENPP1 in Blood and Bone: Skeletal and Soft Tissue Diseases Induced by ENPP1 Deficiency. Carlos R. Ferreira, et al. Annu Rev Pathol. 2024 Apr 17;19(NA). PMC11062289, F5
Candidate Homo sapiens genes, from OCR of the figure and alias matching: FGF23, MYH10, ENPP1, VDR, WIF1, SFRP1, FZD8

Caption: Differential gene expression in the tibias of 10-week-old male Enpp1asj and WT mice analyzed by RNA sequencing, (a) Volcano plots to illustrate the differential gene expression in 10-week-old male Enpp1asj mice and WT siblings reveal the most upregulated transcript to be FGF23. (b) Transcriptome analysis of bone mineralization pathways disrupted by murine Enpp1 deficiency reveals suppression of Wnt due to increased expression of the Wnt inhibitors Wif1 in kidney and Sfrp1 in liver and decreased transcription of Wnt ligand Fzd8 in liver. Increased FGF23 in bone further inhibits bone mineralization through inhibition of trabecular bone (125) and suppression of Wnt (126). Abbreviations: ENPP1, ectonucleotide pyrophosphatase/phosphodiesterase 1; FGF23, fibroblast growth factor 23; WT, wild type. Figure adapted from Reference 55.
